EC 5.3.4.1: protein disulfide-isomerase (BRENDA) (part 17 of 20)
Reaction: catalyses the rearrangement of -S-S- bonds in proteins

Purification (continued):
- Ni-NTA-agarose column chromatography, gel filtration; Entamoeba histolytica [Ramos 2011]
- Ni-Sepharose 6 column chromatography, and TSK gel G3000SW gel filtration; Triticum aestivum [Kimura 2015]
- Ni-Sepharose column chromatography and Resource Q column chromatography; Homo sapiens [Lappi 2011]
- Ni2+-chelating Sepharose column chromatography, and Sephadex G-25 gel filtration; Conus caracteristicus, Conus coronatus, Conus ebraeus, Conus lividus, Conus miles, Conus quercinus, Conus striatus, Conus tessulatus, Conus textile, Conus varius, Conus vexillum, Conus planorbis [Wang 2017]
- nickel-affinity column chromatography; Angiostrongylus cantonensis [Liu 2012]
- ox; Bos taurus [Hawkins 1976]
- partial; Triticum aestivum, Gallus gallus, Bos taurus [De Azevedo 1984, Brockway 1984, Hillson 1980]
- protein disulfide isomerase activity and glutathione-insulin transhydrogenase activity, EC 1.8.4.2, are catalyzed by a single enzyme protein; Bos taurus [Hawkins 1976]
- protein disulfide-isomerase is identical with the beta-subunit of the prolyl 4-hydroxylase tetramer, alpha2beta2; Gallus gallus [Koivu 1987]
- purification from outdated platelets; Homo sapiens [Milev 1999]
- purification of the a domain and the a' domain, expressed in Escherichia coli; Homo sapiens [Darby 1995]
- purification of the structural domains and domain combinations expressed in Escherichia coli; Homo sapiens [Darby 1996]
- purified from a fibronectin and fibrinogen-rich byproduct of factor VIII production; Homo sapiens [Langenbach 1999]
- recombinant b and b' domains and the bb' fragments of ERp57 and ERp72 from Escherichia coli; Rattus norvegicus [Kozlov 2009]
- recombinant b domain of PDI; Homo sapiens [Kemmink 1999]
- recombinant DsbC from strain BL21(DE3) by anion exchange chromatography; Escherichia coli [Banaszak 2004]
- recombinant enzyme; Homo sapiens [Lucero 1999]
- recombinant enzyme from Escherichia coli to homogeneity and over 95% purity; Conus marmoreus [Wang 2007]
- recombinant GST-tagged bb' fragment and b' fragment from Escherichia coli strain Bl21(DE3) by glutathione affinity chromatography and gel filtration; Homo sapiens [Denisov 2009]
- recombinant GST-tagged or His-tagged enzyme from Escherichia coli strain BL21(DE3) by glutathione or nickel affinity chromatography, respectively, native enzyme partially by isoelectric focusing/2D PAGE; Amblyomma variegatum [Knizetova 2006]
- recombinant His-tagged DsbA and DsbC from Escherichia coli strain BL(DE3) by nickel affinity chromatography; Pseudomonas aeruginosa [Urban 2001]
- recombinant His-tagged enzyme from Escherichia coli strain AD494(DE3) by nickel affinity chromatography; Homo sapiens, Saccharomyces cerevisiae [Kimura 2004]
- recombinant His-tagged mature isozymes PDIA3 and PDI-P5 from Escherichia coli strain HMS174 (DE3) by nickel affinity chromatography and anion exchange chromatography, the His-tag of PDI-P5 is cleaved off; Sus scrofa [Akama 2010]
- recombinant His-tagged PDI from Escherichia coli by nickel affinnity chromatography; Plasmodium falciparum [Mouray 2007]
- recombinant His-tagged PDI from Escherichia coli strain BL21(DE3) by nickel affinity chromatography and gel filtration; Oldenlandia affinis [Gruber 2007]
- recombinant His-tagged wild-type and mutant enzymes from Escherichia coli strain BL21(DE3) by nickel affinity chromatography; Saccharomyces cerevisiae [Wilkinson 2005]
- recombinant His-tagged wild-type and mutant PDIs from Escherichia coli strain M15 by nickel affinity and cation exchange chromatography; Homo sapiens [Li 2005]
- recombinant His-tagged wild-type and mutant proteins from Escherichia coli strain BL21(DE3) by nickel affinity and anion exchange chromatography; Homo sapiens [Alanen 2006]
- recombinant His-tagged wild-type PDI and mutant abb'a' from Escherichia coli strain BL21(DE3) by nickel affinity and anion exchange chromatography; Homo sapiens [Tian 2004]
- recombinant His-tagged wild-type PDI and mutant PDI defective in the a' domain from Escherichia coli by nickel affnity chromatography; Saccharomyces cerevisiae [Xiao 2004]
- recombinant His6-tagged DsbC by nickel affinity chromatography; Escherichia coli [Hiniker 2005]
- recombinant His6-tagged isolated dimerization domains of DsbC and DsbG from strain BL21 (DE3) by nickel affinity chromatography and gel filtration; Escherichia coli [Yeh 2007]
- recombinant His6-tagged wild-type and mutant Wind from Escherichia coli strain XL 1-Blue by nickel affinity chromatography; Drosophila melanogaster [Barnewitz 2004]
- recombinant mature GmPDIL-3a (Thr24-Leu520) and GmPDIL-3b (Ser27-Leu523), excluding the putative signal peptides, from Escherichia coli strain BL21(DE3); Glycine max [Iwasaki 2009]
- recombinant PDI; Homo sapiens, Rattus norvegicus [Narindrasorasak 2003, Sideraki 2000, Koivunen 1999, Klappa 2000, Winter 2002, Pirneskoski 2004]
- recombinant PDI expressed in Escherichia coli; Homo sapiens [Wang 1999, Darby 1999]
- recombinant protein; Saccharomyces cerevisiae [Wang 2008a]
- recombinant wild-type and mutant enzyme from Escherichia coli strain BL21(DE3) by heat precipitation at 80°C, gel filtration, and anion exchange chromatography; Pyrococcus furiosus [Pedone 2004]
- recombinant wild-type and mutant enzymes from Escherichia coli; Homo sapiens [Fu 2010]
- recombinant wild-type and mutant PDI from Escherichia coli to homogeneity; Rattus norvegicus [Solovyov 2004]

Application:
- analysis (PDIA3 and C/EBP? may be valuable markers in fish for exposure and effect to environmental stress); Salmo salar [Huang 2009]
- analysis (development of a method to determine quantitatively the redox state of active-site cysteines found in the Cys-Xaa-Xaa-Cys motif in living cells. Method is based on the alkylation of cysteines by methoxy polyethylene glycol 5000 maleimide. In vivo, protein disulfide isomerase is present in two semi-oxidized forms in which either the first active site in the a domain or the second active site in the a' domain is oxidized. In HEK-293 cells, about 50% of enzyme is fully reduced, in 18% a domain is oxidized, a' reduced, in 15%, the a domain is reduced, a' oxidized, and 16% of enzyme are fully oxidized); Homo sapiens [Appenzeller-Herzog 2008]
- analysis (study on the critical influence of reference genes used for data normalization, shown for protein disulfide isomerase); Dictyocaulus viviparus [Strube 2008]
- biotechnology (overexpression of Plasmodium falciparum PDI isozymes A and B for production of a disulfide-rich transmission-blocking vaccine candidate Pfs25 in Pichia pastoris, the expression level is enhance by co-expression of the endogenous Pichia pastoris enzyme in Pfs25 3fold, production method evaluation); Komagataella pastoris [Tsai 2005]
- biotechnology (overexpression of Plasmodium falciparum PDI isozymes A and B for production of a disulfide-rich transmission-blocking vaccine candidate Pfs25 in Pichia pastoris, the expression level is enhanced by co-expression of the endogenous Pichia pastoris enzyme in Pfs25 clone 3fold, production method evaluation); Plasmodium falciparum [Tsai 2005]
- diagnostics (lung cancer patients with high Srx levels have significantly shorter survival and those with high TXNDC5 levels have longer survival. Cellular levels of Srx and TXNDC5 may be useful as biomarkers to predict the survival of individuals with lung cancer); Homo sapiens [Chawsheen 2019]
- diagnostics (the absence of PDIp expression in pancreatic adenocarcinoma may serve as an additional biomarker for pancreatic cancer); Mus musculus, Homo sapiens [Fu 2009b]
- drug development (PDI constitutes a potential target for the development of alternative therapy strategies based on the inhibition of folding and chaperoning of exported proteins); Plasmodium chabaudi [Novo 2009]
- industry (PDI assists incorporation of cysteine-containing compounds (CCCs) into hair and wool substrates in order to generate milder methods to dye hair with longer lasting colour by creating new disulfide bonds between hair and peptide. PDI-assists promotion of the migration of CCCs (dyes), previously attached to keratin, along hair fibres, to avoid repetitive hair dyeing procedures. PDI induces controlled release of a CCC protein (e.g. reduced form of RNase A) from wool matrices); Bos taurus [Fernandes 2011]
- medicine (PDI is required in vivo for both fibrin generation and platelet thrombus formation); Mus musculus [Cho 2008]
- medicine (PDI represents a potential drug target for anti-amebic therapy); Entamoeba histolytica [Ramos 2011]
- medicine (inhibition of isoform procollagen-proline, 2-oxoglutarate-4-dioxygenase beta subunit activity increases apoptosis in response to agents which induce ER-stress such as fenretinide and velcade); Homo sapiens [Lovat 2008]
- medicine (lipopolysaccharide decreases protein disulfide isomerase protein expression by 33% in RAW 264.7 cells. Incubation of the cells with bacitracin significantly decreases tumor necrosis factor alpha gene expression and release. Downregulation of protein disulfide isomerase gene expression by siRNA correlates with a 3.2fold increase in tumor necrosis factor alpha release into the cell supernatant); Mus musculus [Zhou 2008]
- medicine (overexpression has significant effects on cell-cell fusion mediated by Newcastle disease virus. Overexpression results in increased membrane fusion, and enhanced production of free thiols in Newcastle disease virus fusion protein when expressed without hemagglutinin-neuraminidase protein but drecreased free thiols in Newcastle disease virus fusion protein expressed with hemagglutinin-neuraminidase protein. Overexpression favors a postfusion conformation of surface-expressed Newcastle disease virus fusion protein in the presence of hemagglutinin-neuraminidase protein); Homo sapiens [Jain 2008]
- medicine (presence of protein disulfide isomerase on the surface of platelet-derived microparticles. Enzyme is catalytically active and capable of both promoting platelet aggregation and disrupting insulin signaling. Platelet-derived microparticles increase the initial rates of aggregation by 4fold and the pro-aggregatory activity of micrparticles can be attenuated with an anti-PDI antibody. Anti-PDI antibodies are able to block the degradation of insulin, thereby restoring insulin signaling. Patients with type II diabetes show increased levles of enzyme-containing microparticles in their plasma); Homo sapiens [Raturi 2008]
- medicine (protein disulfide gene expression is significantly decreased by 28% and 69% at 20 h after cecal ligation and puncture or lipopolysaccharide infusion, respectively); Rattus norvegicus [Zhou 2008]
- medicine (protein disulfide isomerase PDI directly interacts with thiol-containing fibrinogen receptor alphaIIbbeta3. PDI has greater ability to isomerize disulfide bonds than the alphaIIbbeta3 integrin. Anti-PDI antibodies inhibit signalling-independent activation of the thiol-containing fibrinogen receptor alphaIIbbeta3 by Mn2+); Homo sapiens [Manickam 2008]
- medicine (protein disulfide isomerase directly promotes initiator protein tissue factor-dependent fibrin production during thrombus formation in vivo. After endothelial denudation of carotid artery, enzyme is released at the injury site from adherent platelets and disrupted vessel walls. Inhibition of the enzyme decreases initiator protein tissue factor-triggered fibrin formation. Enzyme infusion increases fibrin generation at the injury site); Mus musculus [Reinhardt 2008]
- medicine (protein disulfide isomerase upregulation is e.g. associated with cancer, attention-deficite hyperactivity disorder, Alzheimer disease, amyotrophic lateral sclerosis, perinatal asphyxia, brain ischemia, sporadic Creutzfeldt-Jacob disease, major depression, brain injury, tuberous sclerosis, endothelial function, acute coronary syndrome, iscemic heart disease, hepatosteatosis, varioliform gastritis, preeclampsia, obesity, insulin resistance, diabetes, congenital hypothyroid goiter, Helicobacter pylori infection, peridontitis, dehydration, aging, or pregnancy); Homo sapiens [Laurindo 2012]
- medicine (the enzyme is a therapeutic target for preventing and treating inappropriate neutrophil sequestration); Mus musculus, Homo sapiens [Hahm 2013]
- pharmacology (protein disulfide isomerase is a potential therapeutic target in amyotrophic lateral sclerosis and (+-)-trans-1,2-bis(mercaptoacetamido)cyclohexane and other molecular mimics of protein disulfide isomerase could be of benefit in amyotrophic lateral sclerosis and other neurodegenerative diseases related to protein misfolding); Homo sapiens [Walker 2010a]
- synthesis (development of a versatile baculovirus expression and secretion system, using the enzyme as a fusion partner. Fusion improves the secretions and antibacterial activities of recombinant nuecin proteins and may be used for large-scale production of bioactive proteines); Bombyx mori [Goo 2008a]
- synthesis (useful in facilitating the in vitro folding of proteins); Bacteria, eukaryota [Noiva 1994]

Names used:
- ERP-57 is a member of the thiol oxidoreductase family; Homo sapiens [Ayala Yanez 2010]
- PDI and other PDI family proteins are members of the thioredoxin superfamily; Glycine max [Iwasaki 2009]
- PDI belongs to the thioredoxin superfamily; Homo sapiens, Rattus norvegicus, Bos taurus [Wilkinson 2004]
- PDI, DsbC, and DbsG belong to the thioredoxin superfamily; Escherichia coli [Wilkinson 2004]
- PDI, Eug1p, Mpd1p, Mpd2p, and Eps1p belong to the thioredoxin superfamily; Saccharomyces cerevisiae [Wilkinson 2004]
- PDIp is a member of the protein disulfide isomerase PDI family; Homo sapiens [Fu 2010]
- protein disulfide isomerase is identical to the beta-subunit of prolyl-4-hydroxylase; Mammalia, Homo sapiens [Freedman 1989a, Tasanen 1988]
- the enzyme belongs to the Dsb family; Escherichia coli [Gruber 2006]
- the enzyme belongs to the family of protein disulfide isomerases; Amblyomma variegatum, Homo sapiens [Knizetova 2006, Alanen 2006]
- the enzyme belongs to the protein disulfide isomerase family; Homo sapiens [Maattanen 2006, Kozlov 2006]
- the enzyme belongs to the yeast hPDI enzyme family; Homo sapiens [Kimura 2004]
- the enzyme is a member of the PDI enzyme family; Mus musculus [Park 2009]
- the enzyme is a member of the PDI family; Mus musculus, Homo sapiens [Hayes 2010]
- the enzyme is a member of the protein disulfide isomerase family of oxidoreductases; Homo sapiens [Jessop 2009]
- the enzyme is a member of the thioredoxin fold superfamily; Escherichia coli [Banaszak 2004]
- the enzymes yPDI, Mpd1p, Mpd2p, and Eug1p belong to the yeast yPDI enzyme family; Saccharomyces cerevisiae [Kimura 2004]
- thyroid hormone binding protein is apparently identical to protein disulfide isomerase; Homo sapiens [Freedman 1989a]
- AGR2; Mus musculus, Homo sapiens [Park 2009, Laurindo 2012]
- anterior gradient homolog 2; Mus musculus [Park 2009]
- BPA-binding protein; Rattus norvegicus [Hiroi 2006]
- CaBP2; Rattus norvegicus, Homo sapiens [Kozlov 2009, Kozlov 2010]
- cotyledon-specific chloroplast biogenesis factor CYO1; Arabidopsis thaliana [Shimada 2007]
- CYO1; Arabidopsis thaliana [Shimada 2007, Tominaga 2018]
- DbsG; Escherichia coli [Wilkinson 2004]
- disulfide bond isomerase; Escherichia coli [Berkmen 2005]
- disulfide bond-forming enzyme; Escherichia coli [Tapley 2007]
- disulfide isomerase; Escherichia coli [Hiniker 2005, Heras 2004]
- disulfide-bond isomerase; Escherichia coli [Banaszak 2004, Yeh 2007]
- Dsb; Escherichia coli [Gruber 2006]
- DsbA; Pseudomonas aeruginosa, Escherichia coli, Mesocricetus auratus [Urban 2001, Berkmen 2005, Yang 2011, Wang 2012]
- DsbB; Escherichia coli [Tapley 2007]
- DsbC; Escherichia coli, Pseudomonas aeruginosa [Banaszak 2004, Wilkinson 2004, Urban 2001, Berkmen 2005, Hiniker 2005, Yeh 2007]
- DsbG; Escherichia coli [Shao 2000, Heras 2004, Yeh 2007]
- ECaSt/PDI; Oryctolagus cuniculus [Lucero 1999]
- Eps1p; Saccharomyces cerevisiae, Naumovozyma dairenensis [Wilkinson 2004, Biran 2014]
- ER protein 57; Homo sapiens [Ayala Yanez 2010]
- ER60; Homo sapiens [Laurindo 2012]
- ERcalcistorin/protein-disulfide isomerase; Oryctolagus cuniculus [Lucero 1999]
- ERcalcistorin/protein-disulfide isomerase (i.e. ECaSt/PDI); Homo sapiens, Echinoidea [Lucero 1999]
- ERdj5; Homo sapiens [Okumura 2015]
- Ero1; Homo sapiens [Okumura 2015]
- Erp; Mesocricetus auratus [Wang 2012]
- ERP-57; Homo sapiens [Ayala Yanez 2010]
- ERp18; Homo sapiens [Alanen 2003]
- ERp27; Homo sapiens [Alanen 2006, Okumura 2015]

References:
[Koivu 1987] Koivu, J.; Myllylä, R.; Kivirikko, K.I. A simple procedure for the isolation of protein disulphide-isomerase (1987), Biochem. J., 237, 237-239.
[Darby 1995] Darby, N.J.; Creighton, T.E. Functional properties of the individual thioredoxin-like domains of protein disulfide isomerase (1995), Biochemistry, 34, 11725-11735.
[De Azevedo 1984] De Azevedo, G.M.V.; Brockway, B.E.; Freedman, R.B.; Greenwell, P.; Roden, L.T. Protein disulphide-isomerase of mature and developing wheat (1984), Biochem. Soc. Trans., 12, 1043.
[Brockway 1984] Brockway, B.E.; Freedman, R.B. Protein disulphide-isomerase of chick-embryo tendon (1984), Biochem. J., 219, 51-59.
[Hillson 1980] Hillson, D.A.; Freedman, R.B. Resolution of protein disulphide-isomerase and glutathione-insulin transhydrogenase activities by covalent chromatography (1980), Biochem. J., 191, 373-388.
[Hawkins 1976] Hawkins, H.C.; Freedman, R.B. Thiol-protein disulphide oxidoreductases. Differences between protein disulphide-isomerase and glutathione-insulin transhydrogenase activities in ox liver (1976), Biochem. J., 159, 385-393.
[Freedman 1989a] Freedman, R.B. Protein disulfide isomerase: multiple roles in the modification of nascent secretory proteins (1989), Cell, 57, 1069-1072.
[Darby 1996] Darby, N.J.; Kemmink, J.; Creighton, T.E. Identifying and characterizing a structural domain of protein disulfide isomerase (1996), Biochemistry, 35, 10517-10528.
[Tasanen 1988] Tasanen, K.; Parkkonen, T.; Chow, L.T.; Kivirikko, K.I.; Pihlajaniemi, T. Characterization of the human gene for a polypeptide that acts both as the beta subunit of prolyl 4-hydroxylase and as protein disulfide isomerase (1988), J. Biol. Chem., 263, 16218-16224.
[Noiva 1994] Noiva, R. Enzymatic catalysis of disulfide formation (1994), Protein Expr. Purif., 5, 1-13.
[Wang 1999] Wang, X.Q.; Gui, L.L.; Dai, Y.; Wang, C.C.; Chang, W.R.; Liang, D.C. Purification, crystallization and preliminary crystallographic studies on the N-terminal fragment of human protein disulfide isomerase (1999), Acta Crystallogr. Sect. D, 55, 1958-1960.
[Milev 1999] Milev, Y.; Essex, D.W. Protein disulfide isomerase catalyzes the formation of disulfide-linked complexes of thrombospondin-1 with thrombin-antithrombin III (1999), Arch. Biochem. Biophys., 361, 120-126.
[Narindrasorasak 2003] Narindrasorasak, S.; Yao, P.; Sarkar, B. Protein disulfide isomerase, a multifunctional protein chaperone, shows copper-binding activity (2003), Biochem. Biophys. Res. Commun., 311, 405-414.
[Sideraki 2000] Sideraki, V.; Gilbert, H.F. Mechanism of the antichaperone activity of protein disulfide isomerase: facilitated assembly of large, insoluble aggregates of denatured lysozyme and PDI (2000), Biochemistry, 39, 1180-1188.
[Koivunen 1999] Koivunen, P.; Pirneskoski, A.; Karvonen, P.; Ljung, J.; Helaakoski, T.; Notbohm, H.; Kivirikko, K.I. The acidic C-terminal domain of protein disulfide isomerase is not critical for the enzyme subunit function or for the chaperone or disulfide isomerase activities of the polypeptide (1999), EMBO J., 18, 65-74.
[Darby 1999] Darby, N.J.; van Straaten, M.; Penka, E.; Vincentelli, R.; Kemmink, J. Identifying and characterizing a second structural domain of protein disulfide isomerase (1999), FEBS Lett., 448, 167-172.
[Lucero 1999] Lucero, H.A.; Kaminer, B. The role of calcium on the activity of ERcalcistorin/protein-disulfide isomerase and the significance of the C-terminal and its calcium binding. A comparison with mammalian protein-disulfide isomerase (1999), J. Biol. Chem., 274, 3243-3251.
[Langenbach 1999] Langenbach, K.J.; Sottile, J. Identification of protein-disulfide isomerase activity in fibronectin (1999), J. Biol. Chem., 274, 7032-7038.
[Klappa 2000] Klappa, P.; Koivunen, P.; Pirneskoski, A.; Karvonen, P.; Ruddock, L.W.; Kivirikko, K.I.; Freedman, R.B. Mutations that destabilize the a' domain of human protein-disulfide isomerase indirectly affect peptide binding (2000), J. Biol. Chem., 275, 13213-13218.
[Shao 2000] Shao, F.; Bader, M.W.; Jakob, U.; Bardwell, J.C. DsbG, a protein disulfide isomerase with chaperone activity (2000), J. Biol. Chem., 275, 13349-13352.
[Winter 2002] Winter, J.; Klappa, P.; Freedman, R.B.; Lilie, H.; Rudolph, R. Catalytic activity and chaperone function of human protein-disulfide isomerase are required for the efficient refolding of proinsulin (2002), J. Biol. Chem., 277, 310-317.
[Alanen 2003] Alanen, H.I.; Williamson, R.A.; Howard, M.J.; Lappi, A.K.; Jaentti, H.P.; Rautio, S.M.; Kellokumpu, S.; Ruddock, L.W. Functional characterization of ERp18, a new endoplasmic reticulum-located thioredoxin superfamily member (2003), J. Biol. Chem., 278, 28912-28920.
[Pirneskoski 2004] Pirneskoski, A.; Klappa, P.; Lobell, M.; Williamson, R.A.; Byrne, L.; Alanen, H.I.; Salo, K.E.; Kivirikko, K.I.; Freedman, R.B.; Ruddock, L.W. Molecular characterization of the principal substrate binding site of the ubiquitous folding catalyst protein disulfide isomerase (2004), J. Biol. Chem., 279, 10374-10381.
[Kemmink 1999] Kemmink, J.; Dijkstra, K.; Mariani, M.; Scheek, R.M.; Penka, E.; Nilges, M.; Darby, N.J. The structure in solution of the b domain of protein disulfide isomerase (1999), J. Biomol. NMR, 13, 357-368.
[Banaszak 2004] Banaszak, K.; Mechin, I.; Frost, G.; Rypniewski, W. Structure of the reduced disulfide-bond isomerase DsbC from Escherichia coli (2004), Acta Crystallogr. Sect. D, 60, 1747-1752.
[Kimura 2004] Kimura, T.; Hosoda, Y.; Kitamura, Y.; Nakamura, H.; Horibe, T.; Kikuchi, M. Functional differences between human and yeast protein disulfide isomerase family proteins (2004), Biochem. Biophys. Res. Commun., 320, 359-365.
[Wilkinson 2004] Wilkinson, B.; Gilbert, H.F. Protein disulfide isomerase (2004), Biochim. Biophys. Acta, 1699, 35-44.
[Pedone 2004] Pedone, E.; Ren, B.; Ladenstein, R.; Rossi, M.; Bartolucci, S. Functional properties of the protein disulfide oxidoreductase from the archaeon Pyrococcus furiosus: a member of a novel protein family related to protein disulfide-isomerase (2004), Eur. J. Biochem., 271, 3437-3448.
[Urban 2001] Urban, A.; Leipelt, M.; Eggert, T.; Jaeger, K.E. DsbA and DsbC affect extracellular enzyme formation in Pseudomonas aeruginosa (2001), J. Bacteriol., 183, 587-596.
[Barnewitz 2004] Barnewitz, K.; Guo, C.; Sevvana, M.; Ma, Q.; Sheldrick, G.M.; S๖ling, H.D.; Ferrari, D.M. Mapping of a substrate binding site in the protein disulfide isomerase-related chaperone Wind based on protein function and crystal structure (2004), J. Biol. Chem., 279, 39829-39837.
[Tian 2004] Tian, R.; Li, S.J.; Wang, D.L.; Zhao, Z.; Liu, Y.; He, R.Q. The acidic C-terminal domain stabilizes the chaperone function of protein disulfide isomerase (2004), J. Biol. Chem., 279, 48830-48835.
[Xiao 2004] Xiao, R.; Wilkinson, B.; Solovyov, A.; Winther, J.R.; Holmgren, A.; Lundstrom-Ljung, J.; Gilbert, H.F. The contributions of protein disulfide isomerase and its homologues to oxidative protein folding in the yeast endoplasmic reticulum (2004), J. Biol. Chem., 279, 49780-49786.
[Berkmen 2005] Berkmen, M.; Boyd, D.; Beckwith, J. The nonconsecutive disulfide bond of Escherichia coli phytase (AppA) renders it dependent on the protein-disulfide isomerase, DsbC (2005), J. Biol. Chem., 280, 11387-11394.
[Wilkinson 2005] Wilkinson, B.; Xiao, R.; Gilbert, H.F. A structural disulfide of yeast protein-disulfide isomerase destabilizes the active site disulfide of the N-terminal thioredoxin domain (2005), J. Biol. Chem., 280, 11483-11487.
[Hiniker 2005] Hiniker, A.; Collet, J.F.; Bardwell, J.C. Copper stress causes an in vivo requirement for the Escherichia coli disulfide isomerase DsbC (2005), J. Biol. Chem., 280, 33785-33791.
[Li 2005] Li, S.J.; Hong, X.G.; Shi, Y.Y.; Li, H.; Wang, C.C. Annular arrangement and collaborative actions of four domains of protein disulfide isomerase - A small angle X-ray scattering study in solution (2005), J. Biol. Chem., 281, 6581-6588.
[Tsai 2005] Tsai, C.W.; Duggan, P.F.; Shimp, R.L., Jr.; Miller, L.H.; Narum, D.L. Overproduction of Pichia pastoris or Plasmodium falciparum protein disulfide isomerase affects expression, folding and O-linked glycosylation of a malaria vaccine candidate expressed in P. pastoris (2005), J. Biotechnol., 121, 458-470.
[Heras 2004] Heras, B.; Edeling, M.A.; Schirra, H.J.; Raina, S.; Martin, J.L. Crystal structures of the DsbG disulfide isomerase reveal an unstable disulfide (2004), Proc. Natl. Acad. Sci. USA, 101, 8876-8881.
[Solovyov 2004] Solovyov, A.; Gilbert, H.F. Zinc-dependent dimerization of the folding catalyst, protein disulfide isomerase (2004), Protein Sci., 13, 1902-1907.
[Yeh 2007] Yeh, S.M.; Koon, N.; Squire, C.; Metcalf, P. Structures of the dimerization domains of the Escherichia coli disulfide-bond isomerase enzymes DsbC and DsbG (2007), Acta Crystallogr. Sect. D, 63, 465-471.
[Maattanen 2006] Maattanen, P.; Kozlov, G.; Gehring, K.; Thomas, D.Y. ERp57 and PDI: multifunctional protein disulfide isomerases with similar domain architectures but differing substrate-partner associations (2006), Biochem. Cell Biol., 84, 881-889.
[Mouray 2007] Mouray, E.; Moutiez, M.; Girault, S.; Sergheraert, C.; Florent, I.; Grellier, P. Biochemical properties and cellular localization of Plasmodium falciparum protein disulfide isomerase (2007), Biochimie, 89, 337-346.
[Hiroi 2006] Hiroi, T.; Okada, K.; Imaoka, S.; Osada, M.; Funae, Y. Bisphenol A binds to protein disulfide isomerase and inhibits its enzymatic and hormone-binding activities (2006), Endocrinology, 147, 2773-2780.
[Wang 2007] Wang, Z.Q.; Han, Y.H.; Shao, X.X.; Chi, C.W.; Guo, Z.Y. Molecular cloning, expression and characterization of protein disulfide isomerase from Conus marmoreus (2007), FEBS J., 274, 4778-4787.
[Knizetova 2006] Knizetova, P.; Vancova, I.; Kocakova, P.; Slovak, M.; Proost, P.; Kopacek, J. New member of the protein disulfide isomerase (PDI) family identified in Amblyomma variegatum tick (2006), Insect Biochem. Mol. Biol., 36, 943-953.
[Alanen 2006] Alanen, H.I.; Williamson, R.A.; Howard, M.J.; Hatahet, F.S.; Salo, K.E.; Kauppila, A.; Kellokumpu, S.; Ruddock, L.W. ERp27, a new non-catalytic endoplasmic reticulum-located human protein disulfide isomerase family member, interacts with ERp57 (2006), J. Biol. Chem., 281, 33727-33738.
[Tapley 2007] Tapley, T.L.; Eichner, T.; Gleiter, S.; Ballou, D.P.; Bardwell, J.C. Kinetic characterization of the disulfide bond-forming enzyme DsbB (2007), J. Biol. Chem., 282, 10263-10271.
[Gruber 2007] Gruber, C.W.; Cemazar, M.; Clark, R.J.; Horibe, T.; Renda, R.F.; Anderson, M.A.; Craik, D.J. A novel plant protein-disulfide isomerase involved in the oxidative folding of cystine knot defense proteins (2007), J. Biol. Chem., 282, 20435-20446.
[Shimada 2007] Shimada, H.; Mochizuki, M.; Ogura, K.; Froehlich, J.E.; Osteryoung, K.W.; Shirano, Y.; Shibata, D.; Masuda, S.; Mori, K.; Takamiya, K. Arabidopsis cotyledon-specific chloroplast biogenesis factor CYO1 is a protein disulfide isomerase (2007), Plant Cell, 19, 3157-3169.
[Kozlov 2006] Kozlov, G.; Maattanen, P.; Schrag, J.D.; Pollock, S.; Cygler, M.; Nagar, B.; Thomas, D.Y.; Gehring, K. Crystal structure of the bb domains of the protein disulfide isomerase ERp57 (2006), Structure, 14, 1331-1339.
[Gruber 2006] Gruber, C.W.; Cemazar, M.; Heras, B.; Martin, J.L.; Craik, D.J. Protein disulfide isomerase: the structure of oxidative folding (2006), Trends Biochem. Sci., 31, 455-464.
[Appenzeller-Herzog 2008] Appenzeller-Herzog, C.; Ellgaard, L. In vivo reduction-oxidation state of protein disulfide isomerase: the two active sites independently occur in the reduced and oxidized forms (2008), Antioxid. Redox Signal., 10, 55-64.
[Raturi 2008] Raturi, A.; Miersch, S.; Hudson, J.W.; Mutus, B. Platelet microparticle-associated protein disulfide isomerase promotes platelet aggregation and inactivates insulin (2008), Biochim. Biophys. Acta, 1778, 2790-2796.
[Wang 2008a] Wang, L.; Shimizu, Y.; Mizunaga, T.; Matsumoto, S.; Otsuka, Y. Expression, purification and characterization of yeast protein disulfide isomerase produced by a recombinant baculovirus-mediated silkworm, Bombyx mori, pupae expression system (2008), Biotechnol. Lett., 30, 625-630.
[Goo 2008a] Goo, T.W.; Yun, E.Y.; Kim, S.W.; Choi, K.H.; Kang, S.W.; Kwon, K.; Yu, K.; Kwon, O.Y. Bombyx mori protein disulfide isomerase enhances the production of nuecin, an antibacterial protein (2008), BMB Rep., 41, 400-403.
[Manickam 2008] Manickam, N.; Sun, X.; Li, M.; Gazitt, Y.; Essex, D.W. Protein disulphide isomerase in platelet function (2008), Br. J. Haematol., 140, 223-229.
[Lovat 2008] Lovat, P.E.; Corazzari, M.; Armstrong, J.L.; Martin, S.; Pagliarini, V.; Hill, D.; Brown, A.M.; Piacentini, M.; Birch-Machin, M.A.; Redfern, C.P. Increasing melanoma cell death using inhibitors of protein disulfide isomerases to abrogate survival responses to endoplasmic reticulum stress (2008), Cancer Res., 68, 5363-5369.
[Zhou 2008] Zhou, M.; Jacob, A.; Ho, N.; Miksa, M.; Wu, R.; Maitra, S.R.; Wang, P. Downregulation of protein disulfide isomerase in sepsis and its role in tumor necrosis factor-alpha release (2008), Crit. Care Med., 12, R100.
[Strube 2008] Strube, C.; Buschbaum, S.; Wolken, S.; Schnieder, T. Evaluation of reference genes for quantitative real-time PCR to investigate protein disulfide isomerase transcription pattern in the bovine lungworm Dictyocaulus viviparus (2008), Gene, 425, 36-43.
[Reinhardt 2008] Reinhardt, C.; von Bruehl, M.L.; Manukyan, D.; Grahl, L.; Lorenz, M.; Altmann, B.; Dlugai, S.; Hess, S.; Konrad, I.; Orschiedt, L.; Mackman, N.; Ruddock, L.; Massberg, S.; Engelmann, B. Protein disulfide isomerase acts as an injury response signal that enhances fibrin generation via tissue factor activation (2008), J. Clin. Invest., 118, 1110-1122.
[Cho 2008] Cho, J.; Furie, B.C.; Coughlin, S.R.; Furie, B. A critical role for extracellular protein disulfide isomerase during thrombus formation in mice (2008), J. Clin. Invest., 118, 1123-1131.
[Jain 2008] Jain, S.; McGinnes, L.W.; Morrison, T.G. Overexpression of thiol/disulfide isomerases enhances membrane fusion directed by the Newcastle disease virus fusion protein (2008), J. Virol., 82, 12039-12048.
[Fu 2010] Fu, X.M.; Zhu, B.T. Human pancreas-specific protein disulfide isomerase (PDIp) can function as a chaperone independently of its enzymatic activity by forming stable complexes with denatured substrate proteins (2010), Biochem. J., 429, 157-169.
[Akama 2010] Akama, K.; Horikoshi, T.; Sugiyama, A.; Nakahata, S.; Akitsu, A.; Niwa, N.; Intoh, A.; Kakui, Y.; Sugaya, M.; Takei, K.; Imaizumi, N.; Sato, T.; Matsumoto, R.; Iwahashi, H.; Kashiwabara, S.; Baba, T.; Nakamura, M.; Toda, T. Protein disulfide isomerase-P5, down-regulated in the final stage of boar epididymal sperm maturation, catalyzes disulfide formation to inhibit protein function in oxidative refolding of reduced denatured lysozyme (2010), Biochim. Biophys. Acta, 1804, 1272-1284.
[Hayes 2010] Hayes, N.V.; Smales, C.M.; Klappa, P. Protein disulfide isomerase does not control recombinant IgG4 productivity in mammalian cell lines (2010), Biotechnol. Bioeng., 105, 770-779.
[Walker 2010a] Walker, A.K.; Farg, M.A.; Bye, C.R.; McLean, C.A.; Horne, M.K.; Atkin, J.D. Protein disulphide isomerase protects against protein aggregation and is S-nitrosylated in amyotrophic lateral sclerosis (2010), Brain, 133, 105-116.
[Ayala Yanez 2010] Ayala Yanez, R.; Conn, P.M. Protein disulfide isomerase chaperone ERP-57 decreases plasma membrane expression of the human GnRH receptor (2010), Cell Biochem. Funct., 28, 66-73.
[Huang 2009] Huang, T.S.; Olsvik, P.A.; Kr?vel, A.; Tung, H.S.; Torstensen, B.E. Stress-induced expression of protein disulfide isomerase associated 3 (PDIA3) in Atlantic salmon (Salmo salar L.) (2009), Comp. Biochem. Physiol. B, 154, 435-442.
[Denisov 2009] Denisov, A.Y.; Maeaettaenen, P.; Dabrowski, C.; Kozlov, G.; Thomas, D.Y.; Gehring, K. Solution structure of the bb domains of human protein disulfide isomerase (2009), FEBS J., 276, 1440-1449.
[Iwasaki 2009] Iwasaki, K.; Kamauchi, S.; Wadahama, H.; Ishimoto, M.; Kawada, T.; Urade, R. Molecular cloning and characterization of soybean protein disulfide isomerase family proteins with nonclassic active center motifs (2009), FEBS J., 276, 4130-4141.
[Novo 2009] Novo, C.; Martins, T.M.; Prata, S.; Lopes, A.; Armada, A. Gene sequencing, modelling and immunolocalization of the protein disulfide isomerase from Plasmodium chabaudi (2009), Int. J. Biol. Macromol., 45, 399-406.
[Jessop 2009] Jessop, C.E.; Watkins, R.H.; Simmons, J.J.; Tasab, M.; Bulleid, N.J. Protein disulphide isomerase family members show distinct substrate specificity: P5 is targeted to BiP client proteins (2009), J. Cell Sci., 122, 4287-4295.
[Fu 2009b] Fu, X.M.; Dai, X.; Ding, J.; Zhu, B.T. Pancreas-specific protein disulfide isomerase has a cell type-specific expression in various mouse tissues and is absent in human pancreatic adenocarcinoma cells: implications for its functions (2009), J. Mol. Histol., 40, 189-199.
[Park 2009] Park, S.W.; Zhen, G.; Verhaeghe, C.; Nakagami, Y.; Nguyenvu, L.T.; Barczak, A.J.; Killeen, N.; Erle, D.J. The protein disulfide isomerase AGR2 is essential for production of intestinal mucus (2009), Proc. Natl. Acad. Sci. USA, 106, 6950-6955.
[Kozlov 2009] Kozlov, G.; Maeaettaenen, P.; Schrag, J.D.; Hura, G.L.; Gabrielli, L.; Cygler, M.; Thomas, D.Y.; Gehring, K. Structure of the noncatalytic domains and global fold of the protein disulfide isomerase ERp72 (2009), Structure, 17, 651-659.
[Fernandes 2011] Fernandes, M.M.; Gomes, A.C.; Vasconcelos, A.; Munteanu, F.D.; Tzanov, T.; Goncalves, M.S.; End, N.; Schoening, K.U.; Guebitz, G.M.; Cavaco-Paulo, A. Protein disulphide isomerase-assisted functionalization of keratin-based matrices (2011), Appl. Microbiol. Biotechnol., 90, 1311-1321.
[Ramos 2011] Ramos, M.A.; Mares, R.E.; Magana, P.D.; Rivas, I.D.; Melendez-Lopez, S.G. Entamoeba histolytica: biochemical characterization of a protein disulfide isomerase (2011), Exp. Parasitol., 128, 76-81.
[Kozlov 2010] Kozlov, G.; Azeroual, S.; Rosenauer, A.; Maeaettaenen, P.; Denisov, A.Y.; Thomas, D.Y.; Gehring, K. Structure of the catalytic a0a fragment of the protein disulfide isomerase ERp72 (2010), J. Mol. Biol., 401, 618-625.
[Lappi 2011] Lappi, A.K.; Ruddock, L.W. Reexamination of the role of interplay between glutathione and protein disulfide isomerase (2011), J. Mol. Biol., 409, 238-249.
[Yang 2011] Yang, J.; Yang, C.; Qiao, C. Overexpression of protein disulfide isomerase DsbA enhanced detoxification of organophosphates and enhanced detectability in the environment following degradation of pesticide residues (2011), World J. Microbiol. Biotechnol., 27, 785-790.
[Hahm 2013] Hahm, E.; Li, J.; Kim, K.; Huh, S.; Rogelj, S.; Cho, J. Extracellular protein disulfide isomerase regulates ligand-binding activity of alphaMbeta2 integrin and neutrophil recruitment during vascular inflammation (2013), Blood, 121; 3789-800, S1-15.
[Laurindo 2012] Laurindo, F.R.; Pescatore, L.A.; Fernandes, D.d.e..C. Protein disulfide isomerase in redox cell signaling and homeostasis (2012), Free Radic. Biol. Med., 52, 1954-1969.
[Liu 2012] Liu, Q.; Yang, X.; Zhang, M.; Wang, L.; Liu, J.; Chen, J.; He, A.; Li, Z.; Wu, Z.; Zhan, X. Molecular characterization and immunolocalization of a protein disulfide isomerase from Angiostrongylus cantonensis (2012), Parasitol. Res., 110, 2501-2507.
[Wang 2012] Wang, S.B.; Shi, Q.; Xu, Y.; Xie, W.L.; Zhang, J.; Tian, C.; Guo, Y.; Wang, K.; Zhang, B.Y.; Chen, C.; Gao, C.; Dong, X.P. Protein disulfide isomerase regulates endoplasmic reticulum stress and the apoptotic process during prion infection and PrP mutant-induced cytotoxicity (2012), PLoS ONE, 7, e38221.
[Kimura 2015] Kimura, S.; Higashino, Y.; Kitao, Y.; Masuda, T.; Urade, R. Expression and characterization of protein disulfide isomerase family proteins in bread wheat (2015), BMC Plant Biol., 15, 73 .
[Tominaga 2018] Tominaga, J.; Nakahara, Y.; Horikawa, D.; Tanaka, A.; Kondo, M.; Kamei, Y.; Takami, T.; Sakamoto, W.; Unno, K.; Sakamoto, A.; Shimada, H. Overexpression of the protein disulfide isomerase AtCYO1 in chloroplasts slows dark-induced senescence in Arabidopsis (2018), BMC Plant Biol., 18, 80 .
[Okumura 2015] Okumura, M.; Kadokura, H.; Inaba, K. Structures and functions of protein disulfide isomerase family members involved in proteostasis in the endoplasmic reticulum (2015), Free Radic. Biol. Med., 83, 314-322 .
[Biran 2014] Biran, S.; Gat, Y.; Fass, D. The Eps1p protein disulfide isomerase conserves classic thioredoxin superfamily amino acid motifs but not their functional geometries (2014), PLoS ONE, 9, e113431 .
[Wang 2017] Wang, L.; Wang, X.; Ren, Z.; Tang, W.; Zou, Q.; Wang, J.; Chen, S.; Zhang, H.; Xu, A. Oxidative folding of conopeptides modified by Conus protein disulfide isomerase (2017), Protein J., 36, 407-416 .
[Chawsheen 2019] Chawsheen, H.A.; Jiang, H.; Ying, Q.; Ding, N.; Thapa, P.; Wei, Q. The redox regulator sulfiredoxin forms a complex with thioredoxin domain-containing 5 protein in response to ER stress in lung cancer cells (2019), J. Biol. Chem., 294, 8991-9006 .